One subsystem of iDPM21RW: Model of Dolosigranulum pigrum 83VPs KB5 (BioModels MODEL2012220003), a genome-scale metabolic model of Dolosigranulum pigrum: 15 reactions and 15 genes.

reaction | equation | compartment | EC | gene rule | PMID
Acetate kinase | Acetate + ATP <=> Acetyl phosphate + ADP | cytosol | 2.7.2.15, 2.7.2.1 | WP_077862727.1 | -
Phosphotransacetylase | Acetyl-CoA + Phosphate <=> Acetyl phosphate + CoA | cytosol | 2.3.1.8 | WP_143333768.1 | -
Formate-tetrahydrofolate ligase | ATP + Formate + 5,6,7,8-Tetrahydrofolate => 10-Formyltetrahydrofolate + ADP + Phosphate | cytosol | 6.3.4.3 | WP_111949608.1 or WP_143332981.1 | -
Methenyltetrahydrofolate cyclohydrolase | H2O + 5,10-Methenyltetrahydrofolate <=> 10-Formyltetrahydrofolate + H+ | cytosol | 3.5.4.9 | WP_111949608.1 or WP_111951207.1 or WP_143332981.1 | -
Fumarase | Fumarate + H2O <=> L-Malate | cytosol | 4.2.1.2 | WP_143332983.1 | -
Methylenetetrahydrofolate dehydrogenase (NADP) | 5,10-Methylenetetrahydrofolate + NADP+ <=> 5,10-Methenyltetrahydrofolate + NADPH | cytosol | 1.5.1.5 | WP_111949608.1 | -
5,10-methylenetetrahydrofolate reductase (NADH) | 2 H+ + 5,10-Methylenetetrahydrofolate + NADH => 5-Methyltetrahydrofolate + NAD+ | cytosol | 1.5.1.20 | WP_004634637.1 | -
5,10-methylenetetrahydrofolate reductase (NADH) | H+ + 5,10-Methylenetetrahydrofolate + NADH => 5-Methyltetrahydrofolate + NAD+ | cytosol | 1.5.1.20 | WP_004634637.1 | -
Pyruvate carboxylase | ATP + Bicarbonate + Pyruvate => ADP + H+ + Oxaloacetate + Phosphate | cytosol | 6.4.1.1 | WP_143333872.1 | -
Pyruvate flavodoxin oxidoreductase | CoA + H+ + Pyruvate + Flavodoxin (oxidized) - obsolete => Acetyl-CoA + CO2 + Flavodoxin (reduced) - obsolete | cytosol | 1.2.7.-, 1.2.7.1 | - | -
Acetyl-CoA C-acetyltransferase | 2 Acetyl-CoA <=> Acetoacetyl-CoA + CoA | cytosol | 2.3.1.9 | WP_143333054.1 or WP_143333907.1 | -
3-hydroxyacyl-CoA dehydrogenase (acetoacetyl-CoA) | Acetoacetyl-CoA + H+ + NADH <=> (S)-3-Hydroxybutanoyl-CoA + NAD+ | cytosol | 1.1.1.35 | WP_112778781.1 | -
3-hydroxyacyl-CoA dehydratase (3-hydroxybutanoyl-CoA) | (S)-3-Hydroxybutanoyl-CoA <=> Crotonoyl-CoA + H2O | cytosol | 4.2.1.55, 4.2.1.150, 4.2.1.17 | WP_112778781.1 | -
Acetyl-CoA carboxylase | Acetyl-CoA + ATP + Bicarbonate => ADP + H+ + Malonyl-CoA + Phosphate | cytosol | 6.4.1.2 | WP_112779027.1 or WP_143333039.1 or (WP_112779027.1 and WP_143333038.1) or (WP_112779027.1 and WP_143333039.1) or (WP_112779026.1 and WP_112779027.1 and WP_143333039.1) or (WP_112779027.1 and WP_143333038.1 and WP_143333039.1) | -
Propionyl-CoA carboxylase | ATP + Bicarbonate + Propanoyl-CoA => ADP + H+ + (S)-Methylmalonyl-CoA + Phosphate | cytosol | 6.4.1.3 | - | -

Subsystem: Carbon fixation pathways in prokaryotes - general